Pathway: AMP biosynthesis via salvage pathway
Organism: Roseiflexus castenholzii (strain DSM 13941 / HLO8)

Class: Purine metabolism

Sub-pathway: AMP from adenine
Step 1 of 1: Adenine phosphoribosyltransferase, gene apt (Rcas_0332), UniProt A7NG77, EC 2.4.2.7
  AMP + diphosphate = 5-phospho-alpha-D-ribose 1-diphosphate + adenine [RHEA:16609]
  Location: Cytoplasm
  Evidence for the pathway: by sequence model
